Membrane Lipid Metabolism in Synechocystis sp. PCC 6803
Subsystem of iSynCJ816, a genome-scale metabolic model of Synechocystis sp. PCC 6803. It holds 7 reactions and 10 genes.
The model file names no subsystems; reactions are grouped by the subsystem or pathway that their identifiers have in BiGG, VMH, KEGG or MetaCyc, so a group may be only a fragment of its pathway.

1. Acetyl-CoA carboxylase, EC 6.4.1.2
   Acetyl-CoA + ATP C10H12N5O13P3 + Bicarbonate <=> ADP C10H12N5O10P2 + H+ + Malonyl CoA C24H33N7O19P3S + Phosphate  (cytosol)
   Genes: accC and accD and accA and accB

2. Malonyl-CoA-ACP transacylase, EC 2.3.1.85, 2.3.1.86, 2.3.1.0, 2.3.1.39, 2.3.1.-
   Acyl carrier protein + Malonyl CoA C24H33N7O19P3S <=> CoA + Malonyl-[acyl-carrier protein]  (cytosol)
   Genes: fabD

3. Beta-ketoacyl-ACP synthase, EC 2.3.1.180, 2.3.1.85, 2.3.1.86, 2.3.1.179, 2.3.1.-, 2.3.1.41
   Acetyl-ACP + H+ + Malonyl-[acyl-carrier protein] => Acyl carrier protein + Acetoacetyl-ACP + CO2  (cytosol)
   Genes: SGL_RS09720 or SGL_RS09325 or fabF

4. Acetyl-CoA ACP transacylase, EC 2.3.1.180, 2.3.1.85, 2.3.1.86, 2.3.1.179, 2.3.1.-, 2.3.1.38, 2.3.1.41
   Acyl carrier protein + Acetyl-CoA <=> Acetyl-ACP + CoA  (cytosol)
   Genes: SGL_RS09325

5. Malonyl-ACP decarboxylase, EC 4.1.1.87
   H+ + Malonyl-[acyl-carrier protein] => Acetyl-ACP + CO2  (cytosol)
   Genes: SGL_RS14835

6. Beta-ketoacyl-ACP synthase (2), EC 2.3.1.180
   Acetyl-CoA + H+ + Malonyl-[acyl-carrier protein] => Acetoacetyl-ACP + CO2 + CoA  (cytosol)
   Genes: fabF or SGL_RS09720

7. Acetyl-CoA C-acetyltransferase, EC 2.3.1.9
   2 Acetyl-CoA => Acetoacetyl-CoA + CoA  (cytosol)
   Genes: SGL_RS08620

Genes: SGL_RS09325, SGL_RS09720, fabF, fabD, accC, accD, accA, accB, SGL_RS08620, SGL_RS14835